Organism: Homo sapiens
Category: Drug Action

Compounds and other labels in the diagram:
Quinine

Pathway: Quinine Drug Metabolism Action Pathway (PW144590)